(S)-3-hydroxytetradecanoyl-CoA (Homo sapiens): relations recorded in Recon X
Pathway Commons derived these pairs by rule from the database's reactions. Any PMIDs belong to those reactions, and may not test the pair.

(S)-3-hydroxytetradecanoyl-CoA is produced from FAD [PMID 11427448]; coenzyme A(4-); myristoyl-CoA(4-) [PMID 11427448]; trans-tetradec-2-enoyl-CoA(4-) [PMID 8012501, 8188243].
(S)-3-hydroxytetradecanoyl-CoA is used to produce 3-oxotetradecanoyl-CoA [PMID 1550553, 1651711, 7150615, 8188243, 8687463, 9553139 and 2 more]; coenzyme A(4-).
(S)-3-hydroxytetradecanoyl-CoA reacts with (R)-carnitine.